A KEGG ortholog group

## Pathways
- Two-component system (map02020)

Name of this ortholog: two-component system, LytTR family, response regulator NatR
KEGG ortholog K11641
Symbol: natR

## Genes in model organisms
- Bacillus subtilis subsp. subtilis 168: natR
